Reaction: Aurachin B epoxide <=> Aurachin A
KEGG reaction R12054

Equation
Aurachin B epoxide <=> Aurachin A

Compounds
- Aurachin B epoxide (C21874, C25H33NO3)
- Aurachin A (C21875, C25H33NO3)

Pathways
- Biosynthesis of various antibiotics (map00998)
- Metabolic pathways (map01100)
- Biosynthesis of secondary metabolites (map01110)

Modules
- Aurachin biosynthesis, anthranilate => aurachin A (M00848)

Orthologs
- aurichin B epoxide hydrolase (auaI, K22802)

References
- Pistorius D et al. Completing the puzzle of aurachin biosynthesis in Stigmatella aurantiaca Sg a15. Mol Biosyst 7:3308-15 (2011) PMID:21979787
